Regulated operon: pbpF
Species: Bacillus subtilis 168
Database: DBTBS 4.1

Genes
Genes Synonyms Direction Genome position Function COG ID
pbpF ponA + 1083851..1085995 COG0744M

Operon evidence: Northern blotting of downstream hemEHY operon
Reference: Hansson M & Hederstedt L (1992)

Promoters

Binding factor Regulation Location Absolute position Binding seq.(cis-element) Experimental evidence
SigA Promoter -49:+16 1083734..1083798 GCCACCTCCTGCTTGCTAGTATATCAAAACAATGGTATAAGTTTCTATTGGCGAGTGCTTCGAAC Popham DL, et al. (1993): PE

Terminator

Terminator sequence Absolute position Position from stop codon Free energy [kcal/mol] Downstream of
CAAAATTGTTTTCCTCTTAATGGAATTCGGCGATTTTTTGAACTTTGA
     >>>>>>>>>       <<<<<<<<<
1085981..1086005
-14..10
-6.3
pbpF
